Organism: Homo sapiens

Regulation collected from pathway and interaction resources:
TP73 (Tumor protein p73) regulates transcription of [this gene product] [HTRIdb; PMID 21245298]

Intercellular roles and location: intracellular, transmembrane, transmembrane predicted

Target: HIGD1A
Identifier: Q9Y241
Protein name: HIG1 domain family member 1A, mitochondrial